Organism: Homo sapiens
Source: CORUM
Cell line: 293T cells
Purification: anti tag coimmunoprecipitation; fluorescence microscopy
Reference: PMID 19124460

Subunits (2):
- PAXIP1 (PAX interacting protein 1): PAX-interacting protein 1
- PAGR1 (PAXIP1 associated glutamate rich protein 1): PAXIP1-associated glutamate-rich protein 1

Complex: PAGR1-PAXIP1 complex
The PAGR1-PAXIP1 complex is required for cell survival after ionizing radiation.
Synonyms: PA1-PTIP complex
Functions: DNA repair; response to ionizing radiation
